PYGL
Organism: Homo sapiens
Identifier: P06737
Protein name: Glycogen phosphorylase, liver form

Regulation collected from pathway and interaction resources:
- RIPK3 (Receptor-interacting serine/threonine-protein kinase 3) activates PYGL [InnateDB, SIGNOR; PMID 21903422, 19632174]
- OGT (UDP-N-acetylglucosamine--peptide N-acetylglucosaminyltransferase 110 kDa subunit) activates PYGL [SIGNOR; PMID 34939084]
- PHKG1 (Phosphorylase b kinase gamma catalytic chain, skeletal muscle/heart isoform) activates PYGL [SIGNOR, Wang, iPTMnet; PMID 22225877]
- PHKG2 (Phosphorylase b kinase gamma catalytic chain, liver/testis isoform) activates PYGL [SIGNOR, Wang, iPTMnet; PMID 22225877]
- Signalling regulators without a cited paper, each activates PYGL: CALM1, CALM2, CALM3, CALML3, CALML5, CALML6, PHKA1, PHKA2, PHKB [Wang]
- Small molecules without a cited paper, each acts on PYGL: 126941, 5743 [CancerDrugsDB]
- Phosphorylation at Ser15 by PHKG1 [SIGNOR; PMID 22225877]; PHKG2 [SIGNOR; PMID 22225877]
- Glycosylation at Ser430 by OGT [SIGNOR; PMID 34939084]
- Binding partners, no direction known: PYGB [HINT, HuRI, IntAct; PMID 25910212, 33961781, 25416956, 32296183]; PYGL [HINT, HPRD; PMID 10949035, 10980448, 12204691, 15603973, 16190745, 18373353, 18434170, 19138846, 37289586]

Intercellular roles and location: ecm, extracellular, intracellular
NetPath pathways: Tumor necrosis factor (TNF) alpha